Rho guanine nucleotide exchange factor 4 (gene ARHGEF4, UniProt Q9NR80, HMDBP11493, locus 2q22); also called APC-stimulated guanine nucleotide exchange factor, Asef

Organism: Homo sapiens
Location: Peripheral membrane protein; Cell projection; Isoform 3:Cytoplasm; Cytoplasmic side (Probable); ruffle membrane
General function: Involved in Rho guanyl-nucleotide exchange factor activity
Specific function: Acts as guanine nucleotide exchange factor (GEF) for RhoA and RAC1 GTPases. Binding of APC may activate RAC1 GEF activity. The APC-ARHGEF4 complex seems to be involved in cell migration as well as in E-cadherin-mediated cell-cell adhesion
Domains: PH (PF00169), SH3_1 (PF00018), RhoGEF (PF00621)

Associated metabolites
Guanosine triphosphate; Guanosine diphosphate; Guanosine monophosphate

Gene Ontology
Component: cell part; intracellular
Function: gtpase regulator activity; nucleoside-triphosphatase regulator activity; enzyme regulator activity; guanyl-nucleotide exchange factor activity; small gtpase regulator activity; ras guanyl-nucleotide exchange factor activity; rho guanyl-nucleotide exchange factor activity
Process: regulation of small gtpase mediated signal transduction; regulation of signal transduction; regulation of cell communication; regulation of ras protein signal transduction; regulation of rho protein signal transduction; signaling pathway; signaling; intracellular signaling pathway; regulation of cellular process; regulation of biological process; biological regulation

References
PMID 12168954, PMID 16959974, PMID 10470851, PMID 10873612, PMID 10947987, PMID 12598901